DHX32
Organism: Homo sapiens
Identifier: Q7L7V1
Protein name: Putative pre-mRNA-splicing factor ATP-dependent RNA helicase DHX32

Regulation collected from pathway and interaction resources:
Signalling regulators without a cited paper, each activates DHX32: NEK4 [PhosphoNetworks, Wang]
Binding partners, no direction known: FAM161A [HuRI, IntAct; PMID 25416956, 27107012, 31515488, 32296183]

Intercellular roles and location: intracellular